# Mark3 (MAP/microtubule affinity regulating kinase 3)

Organism: Mus musculus
Source: PhosphoSitePlus kinase-substrate dataset
Notation: residue and position, then seven residues on each side, with modifiable residues in lower case

Substrates (2):
- Mitf (melanogenesis associated transcription factor): S173 PGLTISNsCPANLPN (in vivo)
- Crtc2 (CREB regulated transcription coactivator 2): S275 PAMNTGGsLPDLTNL in TORC_M (in vitro, human kinase)
